Organism: Desulforamulus reducens (strain ATCC BAA-1160 / DSM 100696 / MI-1) (Desulfotomaculum reducens)

Member: Bifunctional protein GlmU, gene glmU (Dred_0099), UniProt A4J0P6, EC 2.7.7.23, 2.3.1.157
  alpha-D-glucosamine 1-phosphate + acetyl-CoA = N-acetyl-alpha-D-glucosamine 1-phosphate + CoA + H(+) [RHEA:13725]
  N-acetyl-alpha-D-glucosamine 1-phosphate + UTP + H(+) = UDP-N-acetyl-alpha-D-glucosamine + diphosphate [RHEA:13509]
  Cofactors: Mg(2+)
  Location: Cytoplasm
  Evidence for the pathway: by sequence model

Pathway: LPS lipid A biosynthesis (bacterial outer membrane biogenesis) in Desulforamulus reducens (strain ATCC BAA-1160 / DSM 100696 / MI-1) (Desulfotomaculum reducens).
